Candidate Homo sapiens genes, from OCR of the figure and alias matching: AKT3, CTNNB1, AKT1, AKT2, PIK3R6, CDH1, PIK3R3, PIK3R4, SNAI1, PIK3R5, PIK3CB, PIK3CG, PIK3CD, PIK3CA

Caption: Schematic illustration of ORI inhibits TGF-β1-induced EMT of melanoma cells through PI3K/Akt/GSK-3β signaling pathway.
Paper: Oridonin inhibits migration, invasion, adhesion and TGF-β1-induced epithelial-mesenchymal transition of melanoma cells by inhibiting the activity of PI3K/Akt/GSK-3β signaling pathway. Chun-Yu Li, et al. Oncol Lett. 2018 Jan;15(1):1362-1372. PMC5772702, Figure 8
Pathway figure: ORI inhibits TGFB1-induced EMT of melanoma cells through PI3K/Akt/GSK-3B signaling pathway
